EC 2.7.11.25: mitogen-activated protein kinase kinase kinase (BRENDA) (part 6 of 6)

Protein in Oryza sativa: studied in [Ning 2011]
Natural substrates and products in Oryza sativa: ATP + myelin basic protein -> ADP + phosphorylated myelin basic protein [Ning 2011]; possible mechanismof ILA1 action, interaction analysis with possible substrate proteins, overview [Ning 2011]
Cofactors in Oryza sativa: ATP [Ning 2011]
Metals and ions in Oryza sativa: Mg2+ (required) [Ning 2011]
Function in Oryza sativa: evolution (mitogen-activated protein kinase kinase kinases (MAPKKKs) kinase cascades are clustered into three groups A-C, ILA1 is a functional kinase of the group C Raf-like MAPKKK family, phylogenetic tree of ILA1 and other MAPKKKs in plants, overview) [Ning 2011]; metabolism (mitogen-activated protein kinase kinase kinases (MAPKKKs) function at the top level of mitogen-activated protein kinase cascades) [Ning 2011]; physiological function (increased leaf angle1, a Raf-like MAPKKK that interacts with a nuclear protein family, regulates mechanical tissue formation in the Lamina joint of rice. ILA1 regulates mechanical strength in the leaf lamina joint affecting the leaf angle) [Ning 2011]
Localisation in Oryza sativa: cytoplasm [Ning 2011]; nucleus [Ning 2011]
Source tissue in Oryza sativa: leaf (expressed mainly at the lamina joints) [Ning 2011]
Post-translational modification in Oryza sativa: phosphoprotein (ILA1 phosphorylates itself) [Ning 2011]
Variants in Oryza sativa: the Oryza sativa mutant, increased leaf angle1 (ila1), results from a T-DNA insertion in a group C MAPKKK gene. The increased leaf angle in ila1 is caused by abnormal vascular bundle formation and cell wall composition in the leaf lamina joint, as distinct from the mechanism observed in brassinosteroid-related mutants, phenotype, overview. ILA1 is a functional kinase with Ser/Thr kinase activity [Ning 2011]
Subunits in Oryza sativa: domain structure of ILA1, overview [Ning 2011]
Cloning in Oryza sativa: ILA1 encodes a group C Raf-like MAPKKK with Ser/Thr kinase activity, recombinant expression of N-terminally GFP-tagged ILA1 in Oryza sativa cell protoplasts, quantitative real-time PCR expression analysis [Ning 2011]
Names used in Oryza sativa: angle1 [Ning 2011]; ILA1 [Ning 2011]; MAPKKK [Ning 2011]; Raf-like MAPKKK [Ning 2011]

Protein in Drosophila melanogaster: studied in [Bettinger 2007, Symons 2006]
Substrates and products in Drosophila melanogaster: ATP + MKK3 -> ADP + phosphorylated MKK3 [Bettinger 2007]; ATP + MKK4 -> ADP + phosphorylated MKK4 [Bettinger 2007]; ATP + MKK6 -> ADP + phosphorylated MKK6 [Bettinger 2007]; MEKK4 is a signaling protein of the p38 MAPK pathway [Bettinger 2007]; ATP + ERK -> ADP + phosphorylated ERK [Symons 2006]; ATP + JNK -> ADP + phosphorylated JNK [Symons 2006]; ATP + p38 -> ADP + phosphorylated p38 [Symons 2006]
Source tissue in Drosophila melanogaster: SCHNEIDER-2 cell (TAK1) [Symons 2006]
Names used in Drosophila melanogaster: D-MEKK1 [Bettinger 2007]; MAP kinase kinase kinase [Bettinger 2007, Symons 2006]; MAPKKK [Bettinger 2007]; MAP 3-kinase [Symons 2006]; MLK3 [Symons 2006]; TAK1 [Symons 2006]; transforming growth factor beta-activated kinase 1 [Symons 2006]

Protein in Sus scrofa: studied in [Zhang 2019]
Natural substrates and products in Sus scrofa: ATP + ERK1/2 -> ADP + phosphorylated ERK1/2 [Zhang 2019]
Inhibitors (-) in Sus scrofa: Tpl2 kinase inhibitor (inhibitory at 0.01 mM) [Zhang 2019]
Function in Sus scrofa: physiological function (isoform MAP3K8 mediates the LH-induced stimulation of progesterone synthesis through the protein kinase A/mitogen-activated protein kinase signalling pathway in porcine corpus lutem) [Zhang 2019]
Expression in Sus scrofa: up-regulated (after 12-24 h treatment of luteal cells with 100 ng/ml LH, isoform MAP3K8 expression is significantly upregulated) [Zhang 2019]
Source tissue in Sus scrofa: adrenal gland [Zhang 2019]; corpus luteum (highest expression. In pigs, isoform MAP3K8 expression is higher in mature corpus luteums (or those of the mid-luteal phase) than in regressing corpus luteums (late luteal phase)) [Zhang 2019]; epididymis (lowest expression) [Zhang 2019]; hypophysis [Zhang 2019]; hypothalamus [Zhang 2019]; luteal cell [Zhang 2019]; pineal gland [Zhang 2019]; testis [Zhang 2019]; uterus [Zhang 2019]
Names used in Sus scrofa: MAP3K8 [Zhang 2019]; mitogen-activated protein kinase kinase kinase 8 [Zhang 2019]

Protein in Podospora anserina: studied in [Kicka 2004]
Natural substrates and products in Podospora anserina: the enzyme is involved in cell signaling and controls cell degeneration and cell differentiation and thus regulating development and pathogenicity sensing the external conditions [Kicka 2004]
Localisation in Podospora anserina: protoplast [Kicka 2004]
Source tissue in Podospora anserina: mycelium [Kicka 2004]
Variants in Podospora anserina: enzyme-defective mutant strains AS4-44 and AS6-5 are impaired in the development of crippled growth after infection causing a cell degenerative process, and are defective in mycelium pigmentation, aerial hyphae differentiation, and making of fruiting bodies showing female sterility, construction of mutants lacking the proline-riche region or the polyglutamine stretch, mutant phenotypes, overview [Kicka 2004]
Subunits in Podospora anserina: the large enzyme possesses several domains including a proline-rich region, indispensable for activity, and a 60-amino acid-long polyglutamine stretch, which is not necessary for full activity [Kicka 2004]
Cloning in Podospora anserina: DNA and amino acid sequence determination and analysis, overexpression of the enzyme can complement the defective mutant and results in increase crippled growth after infection [Kicka 2004]
Names used in Podospora anserina: ASK1 [Kicka 2004]; MAPKKK [Kicka 2004]; the enzyme belongs to the MEK family [Kicka 2004]

Protein in Lotus japonicus: LjM3Kalpha (Q75PK5) [Kinoshita 2004]
Source tissue in Lotus japonicus: the enzyme is ubiquitously expressed [Kinoshita 2004]; root (constitutive expression) [Kinoshita 2004]; root nodule (constitutive expression) [Kinoshita 2004]; shoot (constitutive expression) [Kinoshita 2004]
Cloning in Lotus japonicus: gene M3Kalpha, DNA and amino acid sequence determination and analysis [Kinoshita 2004]
Names used in Lotus japonicus: M3Kalpha [Kinoshita 2004]; MAP kinase kinase kinase [Kinoshita 2004]; MAPKKK [Kinoshita 2004]

Protein in eukaryota: studied in [Hunter 1995]
Natural substrates and products in eukaryota: ATP + a protein -> ADP + a phosphoprotein [Hunter 1995]; ATP + MAPKK -> ADP + phosphorylated MAPKK (MAPKK activation) [Hunter 1995]; enzyme is part of mitogen-activated protein kinase pathways, crosstalk and regulation mechanism, overview [Hunter 1995]
Cofactors in eukaryota: ATP [Hunter 1995]
Metals and ions in eukaryota: Mg2+ [Hunter 1995]
Post-translational modification in eukaryota: phosphoprotein (activation by phosphorylation) [Hunter 1995]
Names used in eukaryota: MAPKKK [Hunter 1995]

Protein in Nicotiana benthamiana: Q6RFY4 (single copy gene MAPKKKalpha) [del Pozo 2004]
Natural substrates and products in Nicotiana benthamiana: MAPKKKalpha is responsible for hypersensitive response and resistance to Pseudomonas syringae infection, the enzyme also regulates cell death in susceptible, infected leaves, identification of MAPKKKalpha-induced signal cascades, regulation, overview [del Pozo 2004]
Source tissue in Nicotiana benthamiana: leaf [del Pozo 2004]
Variants in Nicotiana benthamiana: construction of mutant plants for identification of genes and pathway functioning in hypersensitive response and resistance by MAPKKKalpha silencing, co-expression of tomato resistance R gene Cf9 and the Cladosporium fulvum avirulence gene avr9, a multicomponent transgenic construct, overexpression of the full length Lycopersicon esculentum enzyme or the isolated tomato enzyme kinase domain in leaves leads to pathogen-independent cell death induction, overview [del Pozo 2004]
Cloning in Nicotiana benthamiana: DNA and amino acid sequence determination and analysis, sequence comparisons, overview, MAPKKKalpha overexpression in leaves using the Agrobacterium tumefaciens transfection system [del Pozo 2004]
Names used in Nicotiana benthamiana: MAP3Ka [del Pozo 2004]; MAPKKKalpha [del Pozo 2004]; MAPKKKalpha belongs to the A2 subgroup of the MEKK enzyme family [del Pozo 2004]

Protein in Solanum lycopersicum: Q6RFY3 [del Pozo 2004]
Natural substrates and products in Solanum lycopersicum: MAPKKKalpha is responsible for hypersensitive response and resistance to pathogen infection, the enzyme also regulates cell death in susceptible leaves after infection, overview [del Pozo 2004]
Source tissue in Solanum lycopersicum: leaf [del Pozo 2004]
Variants in Solanum lycopersicum: overexpression of the full length enzyme or the isolated tomato enzyme kinase domain in Nicotiana benthiana leaves leads to pathogen-independent cell death induction, overview [del Pozo 2004]
Cloning in Solanum lycopersicum: DNA and amino acid sequence determination and analysis, sequence comparisons, overview [del Pozo 2004]
Names used in Solanum lycopersicum: MAP3Ka [del Pozo 2004]; MAPKKKalpha [del Pozo 2004]; MAPKKKalpha belongs to the A2 subgroup of the MEKK enzyme family [del Pozo 2004]

Protein in Arabidopsis thaliana Col-0: RAF11 (F4HVH9), RAF10 (F4K645) [Lee 2015]; MEKK2 (O81472), MEKK1 (Q39008) [Kong 2012]
Natural substrates and products in Arabidopsis thaliana Col-0: ATP + MKK1 -> ADP + phosphorylated MKK1 [Kong 2012]; ATP + MKK2 -> ADP + phosphorylated MKK2 [Kong 2012]; MKK1 and MKK2 interact with MEKK1 and MPK4 in vivo, and activation of MPK4 by flg22 requires MEKK1 as well as MKK1 and MKK2, suggesting that MEKK1, MKK1/MKK2, and MPK4 form a MAPK cascade to negatively regulate plant immune responses [Kong 2012]
Substrates and products in Arabidopsis thaliana Col-0: Raf11 has autophosphorylation activity [Lee 2015]; Raf10 has autophosphorylation activity [Lee 2015]; MEKK2 interacts with MPK4 and is phosphorylated by MPK4 in vitro [Kong 2012]

Protein in Zea mays: studied in [Kong 2013]
Function in Zea mays: evolution (bioinformatics analysis of the entire maize genome identifies 74 MAPKKK genes. Phylogenetic analyses of MAPKKKs from maize, rice and Arabidopsis classifies them into three subgroups, which include Raf, ZIK and MEKK. Evolutionary relationships within subfamilies are supported by exon-intron organizations and the conserved protein motifs) [Kong 2013]; physiological function (MAPKKKs are involved in important signaling pathways in maize different organs and developmental stages) [Kong 2013]
Source tissue in Zea mays: expression pattern of the Zea mays MAPKKK genes in different tissues and developmental stages, oerview [Kong 2013]
Subunits in Zea mays: x * 39800-148100, sequence calculations [Kong 2013]
pI in Zea mays: 4.65-9.72 (sequence calculations) [Kong 2013]
Cloning in Zea mays: bioinformatics analysis of the entire maize genome identifies 74 MAPKKK genes, sequence comparisons and phylogenetic analysis and tree, genomic structure, and chromosomal distributions and exon-intron structures of maize MAPKKK genes, real-time quantitative RT-PCR expression analysis of the MAPKKKs. ZmMAPKKK ORF lengths range from 1062 bp (ZmMAPKKK57) to 4014 bp (ZmMAPKKK14) [Kong 2013]

Protein in Xenopus sp.: studied in [Cuevas 2007]
Activators (+) in Xenopus sp.: progesterone (induces c-Mos expression) [Cuevas 2007]
Source tissue in Xenopus sp.: oocyte [Cuevas 2007]
Names used in Xenopus sp.: c-mos [Cuevas 2007]; mitogen-activated protein kinase kinase kinase [Cuevas 2007]; MKKK [Cuevas 2007]

Protein in Neurospora crassa: strains ORS-SL6a and 74-OR23-IVA and deletion mutants [Park 2008]
Natural substrates and products in Neurospora crassa: MEK-1 + ATP -> phosphorylated MEK-1 + ADP (essential step of the MAP-kinase cascade, activation of MEK-1 which is a MAPKK, essential role in vegetative hyphal growth, conidiation and protoperithecial development, as well as a more limited involvement in maintenance of cell wall integrity, not essential for the resistance to osmotic stress, negatively regulates tyrosinase expression) [Park 2008]; involved in the regulation of development and secondary metabolism, deficiency mutant forms short aerial hyphae, show reduced formation of asexual macroconidia, and reduced growth [Park 2008]
Names used in Neurospora crassa: MAPKKK [Park 2008]; mik-1 [Park 2008]; MAP kinase cascade is homologous to the Saccharomyces cerevisiae Slt2p pathway [Park 2008]

Protein in Caenorhabditis elegans: studied in [Takeda 2003]
Natural substrates and products in Caenorhabditis elegans: NSY-1 functions in the control of asymmetric expression of odor receptor gene str-2, odor discrimination, and odor chemotaxis, thus possibly in functional differentiation of the nervous system, the enzyme functions downstream of UNC-43 CaMKII [Takeda 2003]
Source tissue in Caenorhabditis elegans: olfactory neuron [Takeda 2003]
Names used in Caenorhabditis elegans: NSY-1 [Takeda 2003]

Protein in Pyricularia oryzae: disruption of MCK1 resulted in the fungus undergoing autolysis and showing hypersensitivity to cell-wall-degrading enzyme, mutant strain produces significantly reduced numbers of conidia and developed appressoria in a slightly retarded manner compared with the wild type, mutant is unable to penetrate into plant tissues [Jeon 2008]
Natural substrates and products in Pyricularia oryzae: involved in maintaining cell wall integrity, remodeling of the cell wall in response to host environments is essential for fungal pathogenesis [Jeon 2008]
Names used in Pyricularia oryzae: MAPKKK [Jeon 2008]; MCK1 [Jeon 2008]

Protein in Mus musculus C57BL/6: C57BL/6 mice [Shi 2006]
Substrates and products in Mus musculus C57BL/6: ATP + GSK3beta -> ADP + phosphorylated GSK3beta (regulates phosphorylation at serine 9) [Shi 2006]; ATP + JNK -> ADP + phosphorylated JNK (required for Wnt-mediated JNK activation in B cells) [Shi 2006]

Protein in Schizosaccharomyces pombe 972: wis4 (O14299), win1 (O74304) (wis4 (O14299): genes wis4, wak1, and wik1, strain 972; win1 (O74304): gene win1, strain 972) [Zhou 2010]
Natural substrates and products in Schizosaccharomyces pombe 972: ATP + Atf1 -> ADP + phosphorylated Atf1 (MAPK kinase Atf1 activation) [Zhou 2010]; ATP + Sty1 -> ADP + phosphorylated Sty1 (MAPK kinase Sty1 activation) [Zhou 2010]

References:
[Hunter 1995] Hunter, T. Protein kinases and phosphatases: the yin and yang of protein phosphorylation and signaling (1995), Cell, 80, 225-236.
[Kinoshita 2004] Kinoshita, N.; Ooki, Y.; Deguchi, Y.; Chechetka, S.A.; Kouchi, H.; Umehara, Y.; Izui, K.; Hata, S. Cloning and expression analysis of a MAPKKK gene and a novel nodulin gene of Lotus japonicus (2004), Biosci. Biotechnol. Biochem., 68, 1805-1807.
[Takeda 2003] Takeda, K.; Matsuzawa, A.; Nishitoh, H.; Ichijo, H. Roles of MAPKKK ASK1 in stress-induced cell death (2003), Cell Struct. Funct., 28, 23-29.
[del Pozo 2004] del Pozo, O.; Pedley, K.F.; Martin, G.B. MAPKKKalpha is a positive regulator of cell death associated with both plant immunity and disease (2004), EMBO J., 23, 3072-3082.
[Kicka 2004] Kicka, S.; Silar, P. PaASK1, a mitogen-activated protein kinase kinase kinase that controls cell degeneration and cell differentiation in Podospora anserina (2004), Genetics, 166, 1241-1252.
[Bettinger 2007] Bettinger, B.T.; Amberg, D.C. The MEK kinases MEKK4/Ssk2p facilitate complexity in the stress signaling responses of diverse systems (2007), J. Cell. Biochem., 101, 34-43.
[Shi 2006] Shi, C.S.; Huang, N.N.; Harrison, K.; Han, S.B.; Kehrl, J.H. The mitogen-activated protein kinase kinase kinase kinase GCKR positively regulates canonical and noncanonical Wnt signaling in B lymphocytes (2006), Mol. Cell. Biol., 26, 6511-6521.
[Cuevas 2007] Cuevas, B.D.; Abell, A.N.; Johnson, G.L. Role of mitogen-activated protein kinase kinase kinases in signal integration (2007), Oncogene, 26, 3159-3171.
[Symons 2006] Symons, A.; Beinke, S.; Ley, S.C. MAP kinase kinase kinases and innate immunity (2006), Trends Immunol., 27, 40-48.
[Park 2008] Park, G.; Pan, S.; Borkovich, K.A. A MAP kinase cascade required for regulation of development and secondary metabolism in Neurospora crassa (2008), Eukaryot. Cell, 7, 2113-22.
[Jeon 2008] Jeon, J.; Goh, J.; Yoo, S.; Chi, M.H.; Choi, J.; Rho, H.S.; Park, J.; Han, S.S.; Kim, B.R.; Park, S.Y.; Kim, S.; Lee, Y.H. A putative MAP kinase kinase kinase, MCK1, is required for cell wall integrity and pathogenicity of the rice blast fungus, Magnaporthe oryzae (2008), Mol. Plant Microbe Interact., 21, 525-534.
[Zhou 2010] Zhou, X.; Ma, Y.; Sugiura, R.; Kobayashi, D.; Suzuki, M.; Deng, L.; Kuno, T. MAP kinase kinase kinase (MAPKKK)-dependent and -independent activation of Sty1 stress MAPK in fission yeast (2010), J. Biol. Chem., 285, 32818-32823.
[Lee 2015] Lee, S.J.; Lee, M.H.; Kim, J.I.; Kim, S.Y. Arabidopsis putative MAP kinase kinase kinases Raf10 and Raf11 are positive regulators of seed dormancy and ABA response (2015), Plant Cell Physiol., 56, 84-97.
[Ning 2011] Ning, J.; Zhang, B.; Wang, N.; Zhou, Y.; Xiong, L. Increased leaf angle1, a Raf-like MAPKKK that interacts with a nuclear protein family, regulates mechanical tissue formation in the Lamina joint of rice (2011), Plant Cell, 23, 4334-4347.
[Kong 2012] Kong, Q.; Qu, N.; Gao, M.; Zhang, Z.; Ding, X.; Yang, F.; Li, Y.; Dong, O.X.; Chen, S.; Li, X.; Zhang, Y. The MEKK1-MKK1/MKK2-MPK4 kinase cascade negatively regulates immunity mediated by a mitogen-activated protein kinase kinase kinase in Arabidopsis (2012), Plant Cell, 24, 2225-2236.
[Kong 2013] Kong, X.; Lv, W.; Zhang, D.; Jiang, S.; Zhang, S.; Li, D. Genome-wide identification and analysis of expression profiles of maize mitogen-activated protein kinase kinase kinase (2013), PLoS ONE, 8, e57714.
[Zhang 2019] Zhang, D.; Liu, Y.; Cui, Y.; Cui, S. Mitogen-activated protein kinase kinase kinase 8 (MAP3K8) mediates the LH-induced stimulation of progesterone synthesis in the porcine corpus luteum (2019), Reprod. Fertil. Dev., 31, 1444-1456 .